A human gene variant entry

[Variations]
- mutations; OmimVar: 607005

[Networks]
- Spliceosome (nt06547)

[Diseases]
- Neurodevelopmental disorder with cerebellar atrophy and motor dysfunction (H02987)

This variant is GEMIN5 mutation.
KEGG variant 25929v1, Homo sapiens
Type: Loss of function
Gene: GEMIN5  gem-associated protein 5 isoform 1

[References]
- Kour S et al. Loss of function mutations in GEMIN5 cause a neurodevelopmental disorder. Nat Commun 12:2558 (2021) doi:10.1038/s41467-021-22627-w
